Relations of Homo sapiens TTTY9B in Comparative Toxicogenomics Database, through Pathway Commons

TTTY9B is affected by aflatoxin B1 [PMID 27153756].